Hemagglutinins
Homo sapiens, Comparative Toxicogenomics Database, MeSH D006388

Hemagglutinins results in increased secretion of protein:
- CCL11, CCL2, CCL3, CCL4, CCL5, CSF2, CXCL8, IFNG, IL10, IL1B, IL2, IL4, IL5, IL6, TNF (PMID 22839698)

Hemagglutinins results in increased expression of protein:
- IFNG, IL10, TNF (PMID 15229385)
- IL2, IL4 (PMID 17185614)

Hemagglutinins results in decreased expression of protein:
- IL10 (PMID 17185614)

Interactions in context:
- lead acetate promotes the reaction [Hemagglutinins results in increased secretion of CCL3 protein] (PMID 22839698)
- lead acetate promotes the reaction [Hemagglutinins results in increased secretion of CXCL8 protein] (PMID 22839698)
- Carvedilol inhibits the reaction [Hemagglutinins results in increased expression of IFNG protein] (PMID 15229385)
- tetradecylselenoacetic acid inhibits the reaction [Hemagglutinins results in decreased expression of IL10 protein] (PMID 17185614)
- Carvedilol promotes the reaction [Hemagglutinins results in increased expression of [IL12A protein binds to IL12B protein]] (PMID 15229385)
- Hemagglutinins results in increased expression of [IL12A protein binds to IL12B protein] (PMID 15229385)
- tetradecylselenoacetic acid inhibits the reaction [Hemagglutinins results in increased expression of IL2 protein] (PMID 17185614)
- tetradecylselenoacetic acid inhibits the reaction [Hemagglutinins results in increased expression of IL4 protein] (PMID 17185614)
- lead acetate promotes the reaction [Hemagglutinins results in increased secretion of IL6 protein] (PMID 22839698)
- lead acetate promotes the reaction [Hemagglutinins results in increased secretion of TNF protein] (PMID 22839698)

Effects on cell and tissue processes:
- Digoxin inhibits the reaction [Hemagglutinins results in increased cell death], in Jurkat Cells (PMID 18701493)
- dihydroouabain inhibits the reaction [Hemagglutinins results in increased cell death], in Jurkat Cells (PMID 18701493)
- Hemagglutinins results in increased cell death, in Jurkat Cells (PMID 18701493)
